Data on one enzyme class from the literature (BRENDA) (part 1 of 5)
Reaction: ATP + H2O + H+[side 1] + K+[side 2] = ADP + phosphate + H+[side 2] + K+[side 1]
Reaction and mechanism in Sus scrofa: ATP + H2O + H+[side 1] + K+[side 2] = ADP + phosphate + H+[side 2] + K+[side 1] (orientation of the subunits in the membrane towards cytoplasmic and periplasmic sides and reaction mechanism, detailed overview) [Shin 2009]
Natural substrates and products in Sus scrofa: ATP + H2O + H+/in + K+/out -> ADP + phosphate + H+/out + K+/in [Reenstra 2007, Zimmermann 2008, Zimmermann 2007, Morii 2008, Nishizawa 2008, Witzke 2010, Dach 2012, Abe 2014, Abe 2012]; ATP + H2O + H+/in + K+/out -> ADP + phosphate + H+/out + K+/in (the H,K-ATPase is the final step of acid secretion) [Shin 2009]; a K+ efflux channel is associated with the gastric H,K-ATPase, KCNQ1-KCNE2 appears to be the K+ efflux channel that is essential for gastric acid secretion [Shin 2009]; ATP + H2O + H+/in + K+/out -> ADP + phosphate + H+/out + K+/in (the electroneutral exchange of two cytoplasmic protons for two luminal potassium ions is achieved by the hydrolysis of one ATP molecule) [Abe 2010]; ATP + H2O + H+[side 1] + K+[side 2] -> ADP + phosphate + H+[side 2] + K+[side 1] [Xian 2018, Jana 2017, Paresi 2016, Abe 2017, Dubey 2018]
Substrates and products in Sus scrofa: ATP + H2O + H+/in + K+/out -> ADP + phosphate + H+/out + K+/in [Lacapere 2000, Xian 1997, Hebert 1992, Hango 1990, Okamoto 1990, Callaghan 1992, Blostein 1993, De Pont 1981, Skrabanja 1987, Lorentzon 1987, Soumarmon 1984, Faller 1983, Ivanov 2004, Diller 2005, Shin 2009, Abe 2010]; 2'-deoxyATP + H2O + H+/in + K+/out -> 2'-deoxyADP + phosphate + H+/out + K+/in (37% of the activity with ATP) [Hango 1990]; ADP + H2O + H+/in + K+/out -> AMP + phosphate + H+/out + K+/in (7.5% of the activity with ATP) [Hango 1990]; CTP + H2O + H+/in + K+/out -> CDP + phosphate + H+/out + K+/in (13.2% of the activity with ATP) [Hango 1990]; enzyme reconstituted into artificial phosphatidylcholine/cholesterol vesicles catalyzes an electroneutral H+-Rb+ exchange [Skrabanja 1987]; enzyme behaves as a passive cationic antiport in the absence of ATP [Soumarmon 1984]; the enzyme also performs K+-dependent NTP hydrolysis, utilizing ATP, GTP, CTP, UTP, and ITP, and an NTP/ADP exchange reaction, overview [Reenstra 2007]; ATP + H2O + H+/in + K+/out -> ADP + phosphate + H+/out + K+/in (protons are charge-transferred from the enzyme's alpha-subunit cytosolic side to H2O in sites 2 and 1, the H2O comes from cytosolic medium, and H3O+ in the sites are transported into lumen during the conformational transition from E1P to E2P, charge transfer pathway charge transfer pathway from hydronium ion in cytosolic medium to Glu345 in cation binding site 2: H3O+-Lys164-Gln161-Glu345) [Morii 2008]; ATP + H2O + H+/in + Rb+/out -> ADP + phosphate + H+/out + Rb+/in [Morii 2008]; ATP + H2O + H+/in + K+/out -> ADP + phosphate + H+/out + K+/in (The second ion species that can bind to the H,K-ATPase in the E1 conformation is K+ that competes with H+. Experimental activity measurement begins with the ion pump in the E1 state after treatment with nigericin) [Witzke 2010]
Cofactors in Sus scrofa: ATP [Shin 2009]
Metals and ions in Sus scrofa: K+ (stimulates , maximal activity at 5 mM) [Hango 1990]; NH4+ (stimulates, maximal activity at 20 mM) [Hango 1990]; Rb+ (stimulates) [Hango 1990]; Tl+ (stimulates) [Hango 1990]; K+ (activates, with 0.11 mM as half saturating K+ concentration for both luminal binding sites, above 10 mM reduction of enzyme activity) [Diller 2005]; Na+ [Diller 2005]; NH4+ [Diller 2005]; K+ (stabilizes both oligomeric assembly and enzyme activity in C12E8-solubilized gastric H/K-ATPase, 20-40 mM protects) [Abe 2005]; no protective effect during C12E8-solubilization of gastric H/K-ATPase by Na+ and Li+ [Abe 2005]; Rb+ (protects gastric H/K-ATPase during C12E8-solubilization) [Abe 2005]; K+ (activates, required for ATPase activity) [Reenstra 2007]; K+ (stimulates) [Zimmermann 2008, Zimmermann 2007]; Mg2+ (required) [Zimmermann 2008, Zimmermann 2007, Morii 2008, Nishizawa 2008, Shin 2009]; K+ (activates) [Morii 2008]; K+ (activates, required. But in the presence of 200m M KCl, ion binding sites are more than 99% saturated with K+. The enzyme activity under this condition is near zero) [Witzke 2010]; Mg2+ (dependent on) [Witzke 2010, Abe 2010]; Mg2+ (activates) [Abe 2012]; Mg2+ (required for activity, 2 mM used in assay conditions) [Paresi 2016]; Mg2+ (2 mM used in assay conditions) [Dubey 2018]
Activators (+) in Sus scrofa: no protective effect during C12E8-solubilization of gastric H/K-ATPase by choline [Abe 2005]; ADP (activates NTPase activity of the enzyme) [Reenstra 2007]; L-phenylalanine (80 mM L-phenylalanine stimulates enzyme activity) [Xian 2018]; L-tryptophan (50 mM L-tryptophan stimulates enzyme activity) [Xian 2018]
Inhibitors (-) in Sus scrofa: (CH3)4N+ [Hango 1990]; Ba2+ [Hango 1990]; Ca2+ [Hango 1990]; Cd2+ [Hango 1990]; Cu2+ [Hango 1990]; Li+ [Hango 1990]; N,N'-dicyclohexylcarbodiimide [Hango 1990, De Pont 1981]; Na+ [Hango 1990]; Omeprazole (pH-dependent inhibition) [Hango 1990]; p-chloromercuribenzene sulfonate [Hango 1990, De Pont 1981]; Sr2+ [Hango 1990]; 2-Methoxy-2,4-diphenyl-3-dihydrofuranone [De Pont 1981]; 5,5'-dithiobis(2-nitrobenzoic acid) [De Pont 1981]; Butanedione [De Pont 1981]; diethyldicarbonate [De Pont 1981]; Dipicrylamine [De Pont 1981]; ethyl 2-ethoxyquinoline-1(2H)-carboxylate [De Pont 1981]; F- [De Pont 1981]; NEM [De Pont 1981]; Trypsin [De Pont 1981]; vanadate [De Pont 1981]; Zn2+ [De Pont 1981]; Omeprazole (no effect in the presence of K+ alone or NH4+. Inhibitory action can be fully reversed by addition of beta-mercaptoethanol) [Lorentzon 1987]; vanadate (potent inhibition of catalytic and transport activities) [Faller 1983]; SCH28080 (completely blocks enzyme activity) [Diller 2005]; Fluorescein 5'-isothiocyanate (fluorescein 5'-isothiocyanate modified enzyme has 0.5-1.5% residual ATPase activity compared to the unmodified enzyme) [Abe 2005]; SCH28080 [Abe 2005, Dach 2012, Abe 2014]; (8-[(2-ethyl-6-methylbenzyl)amino]-2,3-dimethylimidazo[1,2-a]pyrazin-6-yl)methanol [Zimmermann 2008]; 2-aminopyrazine [Zimmermann 2008]; 8-[(2-ethyl-6-methylbenzyl)amino]-2,3-dimethylimidazo[1,2-a]pyrazine-6-carboxamide [Zimmermann 2008]; 8-[(2-ethyl-6-methylbenzyl)amino]-N,2,3-trimethylimidazo[1,2-a]pyrazine-6-carboxamide [Zimmermann 2008]; 8-[(2-ethyl-6-methylbenzyl)amino]-N,N,2,3-tetramethylimidazo[1,2-a]pyrazine-6-carboxamide [Zimmermann 2008]; 8-[(2-ethyl-6-methylbenzyl)amino]-N-(2-hydroxyethyl)-2,3-dimethylimidazo[1,2-a]pyrazine-6-carboxamide [Zimmermann 2008]; 8-[(2-ethyl-6-methylbenzyl)amino]-N-(2-methoxyethyl)-2,3-dimethylimidazo[1,2-a]pyrazine-6-carboxamide [Zimmermann 2008]; development of 6-substituted imidazo[1,2-a]pyrazines inhibitors of the gastric H+/K+-ATPase, no inhibition by 8-[(2-ethyl-6-methylbenzyl)amino]-2,3-dimethylimidazo[1,2-a]pyrazine-6-carboxamide [Zimmermann 2008]; N-(2-ethyl-6-methylbenzyl)-2,3-dimethyl-6-(pyrrolidin-1-ylcarbonyl)imidazo[1,2-a]pyrazin-8-amine [Zimmermann 2008]; N-(2-ethyl-6-methylbenzyl)-6-(methoxymethyl)-2,3-dimethylimidazo[1,2-a]pyrazin-8-amine [Zimmermann 2008]; SCH 32651 [Zimmermann 2008]; 8-[[(1S,2S)-2-hydroxy-2,3-dihydro-1H-inden-1-yl]amino]-2,3-dimethylimidazo[1,2-a]pyridine-6-carboxamide [Zimmermann 2007]
Inhibitors (-) in Sus scrofa: 8-[[(1S,2S)-2-hydroxy-2,3-dihydro-1H-inden-1-yl]amino]-N,2,3-trimethylimidazo[1,2-a]pyridine-6-carboxamide [Zimmermann 2007]; 8-[[(1S,2S)-2-hydroxy-2,3-dihydro-1H-inden-1-yl]amino]-N,N,2,3-tetramethylimidazo[1,2-a]pyridine-6-carboxamide [Zimmermann 2007]; 8-[[(1S,2S)-2-hydroxy-2,3-dihydro-1H-inden-1-yl]amino]-N-(1-methoxyethyl)-2,3-dimethylimidazo[1,2-a]pyridine-6-carboxamide [Zimmermann 2007]; 8-[[(1S,2S)-2-hydroxy-2,3-dihydro-1H-inden-1-yl]oxy]-N,N,2,3-tetramethylimidazo[1,2-a]pyridine-6-carboxamide [Zimmermann 2007]; 8-[[(1S,2S)-2-hydroxy-7-methoxy-2,3-dihydro-1H-inden-1-yl]oxy]-N,N,2,3-tetramethylimidazo[1,2-a]pyridine-6-carboxamide [Zimmermann 2007]; 8-[[(1S,2S)-2-hydroxy-7-methyl-2,3-dihydro-1H-inden-1-yl]oxy]-N,N,2,3-tetramethylimidazo[1,2-a]pyridine-6-carboxamide [Zimmermann 2007]; AR-HO47108 [Zimmermann 2007, Garton 2010]; development of indanyl-substituted imidazo[1,2-a]pyridines as potent reversible inhibitors of the gastric H+/K+-ATPase, overview [Zimmermann 2007]; P-CAB1 [Zimmermann 2007]; [(dihydroindenyl)oxy]acetic acid (DIOA) [Fujii 2007]; SCH 28080 [Morii 2008]; Trypsin (limited proteolysis, determination of peptide fragment sequences, overview) [Nishizawa 2008]; 2-methyl-8-(phenylmethoxy)imidazo[1,2-a]pyridine-3-acetonitrile (i.e. SCH28080) [Shin 2009]; BYK36399 [Shin 2009]; esomeprazole [Shin 2009]; lansoprazole [Shin 2009]; inhibitor binding and inhibition kinetics [Shin 2009]; N-methyl-BYK36399 [Shin 2009]; Omeprazole [Shin 2009]; pantoprazole [Shin 2009]; rabeprazole [Shin 2009]; timoprazole [Shin 2009]; clotrimazole (molecular mechanism of the inhibitory effect is studied by steady-state fluorescence experiments with the electrochromic styryl dye RH421) [Witzke 2010]; K+ (activates, required. But in the presence of 200m M KCl, ion binding sites are more than 99% saturated with K+. The enzyme activity under this condition is near zero) [Witzke 2010]; 1-(2',6'-dimethylbiphenyl-3-yl)-4-methylpiperazine [Garton 2010]; 1-(2',6'-dimethylbiphenyl-3-yl)-N-methylmethanamine [Garton 2010]; 2-(2',6'-diethylbiphenyl-3-yl)-4,5-dimethyl-1H-imidazole [Garton 2010]; 2-(2',6'-dimethylbiphenyl-2-yl)-4,5-dimethyl-1H-imidazole [Garton 2010]; 2-(2',6'-dimethylbiphenyl-3-yl)-1,4,5-trimethyl-1H-imidazole [Garton 2010]; 2-(2',6'-dimethylbiphenyl-3-yl)-1-methyl-1H-imidazole [Garton 2010]; 2-(2',6'-dimethylbiphenyl-3-yl)-1-propyl-1H-imidazole [Garton 2010]; 2-(2',6'-dimethylbiphenyl-3-yl)-1H-imidazole [Garton 2010]; 2-(2',6'-dimethylbiphenyl-3-yl)-4,5-diethyl-1H-imidazole [Garton 2010]
Inhibitors (-) in Sus scrofa: 2-(2',6'-dimethylbiphenyl-3-yl)-4,5-dimethyl-1H-imidazole [Garton 2010]; 2-(2',6'-dimethylbiphenyl-3-yl)-5-phenyl-1H-imidazole [Garton 2010]; 2-(2',6'-dimethylbiphenyl-3-yl)pyridin-4-amine [Garton 2010]; 2-(2-methoxy-2',6'-dimethylbiphenyl-3-yl)-4,5-dimethyl-1H-imidazole [Garton 2010]; 2-(4-ethoxy-2',6'-dimethylbiphenyl-3-yl)-4,5-dimethyl-1H-imidazole [Garton 2010]; 2-(4-methoxy-2',6'-dimethylbiphenyl-3-yl)-4,5-dimethyl-1-propyl-1H-imidazole [Garton 2010]; 2-(4-methoxy-2',6'-dimethylbiphenyl-3-yl)-4,5-dimethyl-1H-imidazole [Garton 2010]; 2-(6-methoxy-2',6'-dimethylbiphenyl-3-yl)-4,5-dimethyl-1H-imidazole [Garton 2010]; 2-(biphenyl-3-yl)-4,5-dimethyl-1H-imidazole [Garton 2010]; 2-(biphenyl-4-yl)-4,5-dimethyl-1H-imidazole [Garton 2010]; 2-[4-(2,6-dimethylphenyl)furan-2-yl]-4,5-dimethyl-1H-imidazole [Garton 2010]; 2-[4-(2,6-dimethylphenyl)thiophen-2-yl]-4,5-dimethyl-1H-imidazole [Garton 2010]; 2-[4-(benzyloxy)-2',6'-dimethylbiphenyl-3-yl]-4,5-dimethyl-1H-imidazole [Garton 2010]; 2-[4-(difluoromethoxy)-2',6'-dimethylbiphenyl-3-yl]-4,5-dimethyl-1H-imidazole [Garton 2010]; 2-[5-(2,6-dimethylphenyl)-1-benzofuran-7-yl]-4,5-dimethyl-1H-imidazole [Garton 2010]; 2-[5-(2,6-dimethylphenyl)-2,3-dihydro-1-benzofuran-7-yl]-4,5-dimethyl-1H-imidazole [Garton 2010]; 2-[5-(2,6-dimethylphenyl)furan-2-yl]-4,5-dimethyl-1H-imidazole [Garton 2010]; 2-[5-(2,6-dimethylphenyl)thiophen-2-yl]-4,5-dimethyl-1H-imidazole [Garton 2010]; 2-{[3-(4,5-dimethyl-1H-imidazol-2-yl)-2',6'-dimethylbiphenyl-4-yl]oxy}acetamide [Garton 2010]; 3'-(4,5-dimethyl-1H-imidazol-2-yl)-3-methylbiphenyl-4-thiol [Garton 2010]; 3-(4,5-dimethyl-1H-imidazol-2-yl)-2',6'-dimethylbiphenyl-4-ol [Garton 2010]; 3-({[3-(4,5-dimethyl-1H-imidazol-2-yl)-2',6'-dimethylbiphenyl-4-yl]oxy}methyl)pyridine [Garton 2010]; 4,5-dimethyl-2-(2',4,5,6'-tetramethylbiphenyl-3-yl)-1H-imidazole [Garton 2010]; 4,5-dimethyl-2-(2',6,6'-trimethylbiphenyl-3-yl)-1H-imidazole [Garton 2010]; 4,5-dimethyl-2-(2'-methylbiphenyl-3-yl)-1H-imidazole [Garton 2010]; 4,5-dimethyl-2-[3-(2-phenylethenyl)phenyl]-1H-imidazole [Garton 2010]; 4,5-dimethyl-2-[3-(2-phenylethyl)phenyl]-1H-imidazole [Garton 2010]; 4-(2',6'-dimethylbiphenyl-3-yl)-1,2-dimethyl-1H-imidazole [Garton 2010]; 5-(2',6'-dimethylbiphenyl-3-yl)-1-methyl-1H-imidazole [Garton 2010]; methyl {[3-(4,5-dimethyl-1H-imidazol-2-yl)-2',6'-dimethylbiphenyl-4-yl]oxy}acetate [Garton 2010]; pharmacophore modelling against known imidazopyridine and azaindole templates for detection and development of structure-based enzyme inhibitors, overview [Garton 2010]
Inhibitors (-) in Sus scrofa: N-(2,6-dimethylbenzyl)-3-(4,5-dimethyl-1H-imidazol-2-yl)aniline [Garton 2010]; N-[3-(4,5-dimethyl-1H-imidazol-2-yl)phenyl]-2,6-dimethylaniline [Garton 2010]; N-[3-(4,5-dimethyl-1H-imidazol-2-yl)phenyl]benzamide [Garton 2010]; aluminum fluoride (reversible inhibition by the fluorinated phosphate analogue, activity is restored by divalent cations, e.g. Mg2+. Structural comparison of H+,K+-ATPase in the E2BeF and E2AlF states, overview) [Abe 2010]; beryllium fluoride (irreversible inhibition by the fluorinated phosphate analogue, activity is not restored by divalent cations, e.g. Mg2+. Electronmicrospoic structure of BeF-bound H+,K+-ATPase at 8 A resolution, and structural comparison of H+,K+-ATPase in the E2BeF and E2AlF states, overview) [Abe 2010]; magnesium fluoride (reversible inhibition by the fluorinated phosphate analogue, activity is restored by divalent cations, e.g. Mg2+) [Abe 2010]; mechanism, by which divalent cations, e.g. Mg2+, reactivate the fluorinated phosphate analogue-inhibited H+,K+-ATPase. Mg2+ interacts with the outside of the vesicles, namely the cytoplasmic side of the enzyme, overview. Prevention of the Mg2+-induced reactivation by K+ binding. The magnitude of the Mg2+-induced reactivation is highly pH dependent, whereas the BeF-inhibited enzyme is not affected [Abe 2010]; SCH28080 (specific H+,K+-ATPase inhibitor) [Abe 2010]; aluminum fluoride [Abe 2012]; SCH28080 (i.e., 2-methyl-8-(phenylmethoxy)imidazo[1,2-a]pyridine-3-acetonitrile) [Jana 2017, Dubey 2018]; 2-[(4-[4-[4-(azidomethyl)phenoxy]butoxy]-3-methylpyridin-2-yl)methanesulfinyl]-1H-benzimidazole (inhibits ATPase activity by approximately 50% at 0.01 mM) [Paresi 2016]; 4-([2-[(1H-benzimidazole-2-sulfinyl)methyl]-3-methylpyridin-4-yl]oxy)butyl [4-(1,2,4,5-tetrazin-3-yl)phenyl]acetate (inhibits ATPase activity by approximately 50% at 0.01 mM) [Paresi 2016]; rabeprazole (complete inhibition at 0.1 mM) [Paresi 2016]; (7R,8R,9R)-2,3,10-trimethyl-9-phenyl-7,8,9,10-tetrahydroimidazo[1,2-h][1,7]naphthyridine-7,8-diol [Abe 2017]; (7R,8R,9R)-2,3-dimethyl-9-phenyl-7,8,9,10-tetrahydroimidazo[1,2-h][1,7]naphthyridine-7,8-diol (high-affinity K+-competitive inhibitor) [Abe 2017]; 8-(benzyloxy)-2-methylimidazo[1,2-a]pyridine [Abe 2017]; BYK73 (i.e. (7R,8R,9R)-2,3,10-trimethyl-9-phenyl-7,8,9,10-tetrahydroimidazo[1,2-h][1,7]naphthyridine-7,8-diol) [Abe 2017]; BYK99 (i.e. (7R,8R,9R)-2,3-dimethyl-9-phenyl-7,8,9,10-tetrahydroimidazo[1,2-h][1,7]naphthyridine-7,8-diol, high-affinity K+-competitive inhibitor) [Abe 2017]
Inhibitors (-) in Sus scrofa: SCH-CN- (i.e. 8-(benzyloxy)-2-methylimidazo[1,2-a]pyridine) [Abe 2017]; SCH-Me- (i.e. [8-(benzyloxy)imidazo[1,2-a]pyridin-3-yl]acetonitrile) [Abe 2017]; SCH28080 (i.e. 2-methyl-8-(phenylmethoxy)imidazo[1,2-a]pyridine-3-acetonitrile) [Abe 2017]; [8-(benzyloxy)-2-methylimidazo[1,2-a]pyridin-3-yl]acetonitrile [Abe 2017]; [8-(benzyloxy)imidazo[1,2-a]pyridin-3-yl]acetonitrile [Abe 2017]
Ki in Sus scrofa: 0.0000058 mM for 8-(benzyloxy)-2-methylimidazo[1,2-a]pyridine (wild type enzyme, at pH 7.6 and 37°C) [Abe 2017]; 0.0000058 mM for BYK99 (wild type enzyme, at pH 7.6 and 37°C) [Abe 2017]; 0.00015 mM for SCH28080 (wild type enzyme, at pH 7.6 and 37°C) [Abe 2017]; 0.0015 mM for (7R,8R,9R)-2,3-dimethyl-9-phenyl-7,8,9,10-tetrahydroimidazo[1,2-h][1,7]naphthyridine-7,8-diol (wild type enzyme, at pH 7.6 and 37°C) [Abe 2017]; 0.0032 mM for [8-(benzyloxy)imidazo[1,2-a]pyridin-3-yl]acetonitrile (wild type enzyme, at pH 7.6 and 37°C) [Abe 2017]; 0.0032 mM for SCH-CN- (wild type enzyme, at pH 7.6 and 37°C) [Abe 2017]; 0.0049 mM for (7R,8R,9R)-2,3,10-trimethyl-9-phenyl-7,8,9,10-tetrahydroimidazo[1,2-h][1,7]naphthyridine-7,8-diol (wild type enzyme, at pH 7.6 and 37°C) [Abe 2017]; 0.0049 mM for BYK73 (wild type enzyme, at pH 7.6 and 37°C) [Abe 2017]; 0.011 mM for [8-(benzyloxy)-2-methylimidazo[1,2-a]pyridin-3-yl]acetonitrile (wild type enzyme, at pH 7.6 and 37°C) [Abe 2017]; 0.011 mM for SCH-Me- (wild type enzyme, at pH 7.6 and 37°C) [Abe 2017]
IC50 in Sus scrofa: 0.005 mM for 8-[(2-ethyl-6-methylbenzyl)amino]-N-(2-hydroxyethyl)-2,3-dimethylimidazo[1,2-a]pyrazine-6-carboxamide (pH 7.4, 22°C) [Zimmermann 2008]; 0.0055 mM for 8-[(2-ethyl-6-methylbenzyl)amino]-N,2,3-trimethylimidazo[1,2-a]pyrazine-6-carboxamide (pH 7.4, 22°C) [Zimmermann 2008]; 0.0055 mM for N-(2-ethyl-6-methylbenzyl)-6-(methoxymethyl)-2,3-dimethylimidazo[1,2-a]pyrazin-8-amine (pH 7.4, 22°C) [Zimmermann 2008]; 0.0059 mM for SCH 32651 (pH 7.4, 22°C) [Zimmermann 2008]; 0.0059 mM for (8-[(2-ethyl-6-methylbenzyl)amino]-2,3-dimethylimidazo[1,2-a]pyrazin-6-yl)methanol (pH 7.4, 22°C) [Zimmermann 2008]; 0.006 mM for 8-[(2-ethyl-6-methylbenzyl)amino]-N-(2-methoxyethyl)-2,3-dimethylimidazo[1,2-a]pyrazine-6-carboxamide (pH 7.4, 22°C) [Zimmermann 2008]; 0.0064 mM for 8-[(2-ethyl-6-methylbenzyl)amino]-N,N,2,3-tetramethylimidazo[1,2-a]pyrazine-6-carboxamide (pH 7.4, 22°C) [Zimmermann 2008]; 0.0069 mM for N-(2-ethyl-6-methylbenzyl)-2,3-dimethyl-6-(pyrrolidin-1-ylcarbonyl)imidazo[1,2-a]pyrazin-8-amine (pH 7.4, 22°C) [Zimmermann 2008]; 0.0047 mM for 8-[[(1S,2S)-2-hydroxy-2,3-dihydro-1H-inden-1-yl]amino]-N-(1-methoxyethyl)-2,3-dimethylimidazo[1,2-a]pyridine-6-carboxamide (pH 7.4, 22°C) [Zimmermann 2007]; 0.0048 mM for 8-[[(1S,2S)-2-hydroxy-2,3-dihydro-1H-inden-1-yl]amino]-2,3-dimethylimidazo[1,2-a]pyridine-6-carboxamide (pH 7.4, 22°C) [Zimmermann 2007]; 0.0053 mM for 8-[[(1S,2S)-2-hydroxy-2,3-dihydro-1H-inden-1-yl]amino]-N,2,3-trimethylimidazo[1,2-a]pyridine-6-carboxamide (pH 7.4, 22°C) [Zimmermann 2007]; 0.0057 mM for 8-[[(1S,2S)-2-hydroxy-2,3-dihydro-1H-inden-1-yl]oxy]-N,N,2,3-tetramethylimidazo[1,2-a]pyridine-6-carboxamide (pH 7.4, 22°C) [Zimmermann 2007]; 0.0057 mM for 8-[[(1S,2S)-2-hydroxy-7-methoxy-2,3-dihydro-1H-inden-1-yl]oxy]-N,N,2,3-tetramethylimidazo[1,2-a]pyridine-6-carboxamide (pH 7.4, 22°C) [Zimmermann 2007]; 0.0062 mM for AR-HO47108 (pH 7.4, 22°C) [Zimmermann 2007]; 0.0063 mM for 8-[[(1S,2S)-2-hydroxy-2,3-dihydro-1H-inden-1-yl]amino]-N,N,2,3-tetramethylimidazo[1,2-a]pyridine-6-carboxamide (pH 7.4, 22°C) [Zimmermann 2007]; 0.0069 mM for 8-[[(1S,2S)-2-hydroxy-7-methyl-2,3-dihydro-1H-inden-1-yl]oxy]-N,N,2,3-tetramethylimidazo[1,2-a]pyridine-6-carboxamide (pH 7.4, 22°C) [Zimmermann 2007]; 0.097 mM for [(dihydroindenyl)oxy]acetic acid (endogenous Na+,K+-ATPase) [Fujii 2007]; 0.000077 mM for (7R,8R,9R)-2,3-dimethyl-9-phenyl-7,8,9,10-tetrahydroimidazo[1,2-h][1,7]naphthyridine-7,8-diol (wild type enzyme, at pH 7.6 and 37°C) [Abe 2017]; 0.0011 mM for SCH28080 (at pH 7.6 and 37°C) [Abe 2017]
IC50 in Sus scrofa: 0.011 mM for [8-(benzyloxy)-2-methylimidazo[1,2-a]pyridin-3-yl]acetonitrile (wild type enzyme, at pH 7.6 and 37°C) [Abe 2017]; 0.029 mM for (7R,8R,9R)-2,3,10-trimethyl-9-phenyl-7,8,9,10-tetrahydroimidazo[1,2-h][1,7]naphthyridine-7,8-diol (wild type enzyme, at pH 7.6 and 37°C) [Abe 2017]; 0.054 mM for [8-(benzyloxy)imidazo[1,2-a]pyridin-3-yl]acetonitrile (wild type enzyme, at pH 7.6 and 37°C) [Abe 2017]; 0.11 mM for 8-(benzyloxy)-2-methylimidazo[1,2-a]pyridine (wild type enzyme, at pH 7.6 and 37°C) [Abe 2017]
KM in Sus scrofa: 0.4 mM for K+[side 2] (mutant enzyme E795Q, at pH 7.0 and 37°C) [Dubey 2018]; 1.2 mM for K+[side 2] (wild type enzyme, at pH 7.0 and 37°C) [Dubey 2018]; 5.5 mM for K+[side 2] (mutant enzyme E343Q, at pH 7.0 and 37°C) [Dubey 2018]
Specific activity in Sus scrofa: 2.383 µmol/min/mg (in the presence of 2 mM K+, with ATP as substrate, at 37°C) [Diller 2005]; 6.3 µmol/min/mg (purified enzyme, 40 mM HEPES/Tris, 10 mM KCl, 2 mM MgCl2, 25 mM sucrose, 0.1 mM EGTA/Tris, 2 mM ATP/Tris pH 7.0, at 37°C) [Abe 2005]; 7.5 µmol/min/mg (purified enzyme, 40 mM HEPES/Tris, 10 mM KCl, 2 mM MgCl2, 25 mM sucrose, 0.1 mM EGTA/Tris, 2 mM ATP/Tris pH 7.0, at 37°C) [Abe 2005]; NTP hydrolysis activities, overview [Reenstra 2007]; 0.626 µmol/min/mg (ATP hydrolysis in presence of 10 mM K+ and 0.003 mM valinomycin) [Reenstra 2007]; 0.641 µmol/min/mg (ATP hydrolysis in presence of 10 mM K+, 0.1 mM ADP, and 0.003 mM valinomycin) [Reenstra 2007]
Function in Sus scrofa: physiological function (the gastric proton pump, H+,K+-ATPase is the major membrane protein responsible for the gastric acid H+ secretion) [Abe 2010]; physiological function (H+,K+-ATPase is responsible for the acidification of the gastric fluid) [Dach 2012]
Localisation in Sus scrofa: microsome [Lacapere 2000, Reenstra 2007]; membrane (bound) [Hebert 1992]; membrane [Hango 1990, Abe 2005, Reenstra 2007, Zimmermann 2008, Zimmermann 2007, Nishizawa 2008, Witzke 2010, Garton 2010, Abe 2010, Abe 2014]; microsome (membrane) [Okamoto 1990, Callaghan 1992]; membrane (gastric vesicles are prepared from mucosa in the fundic region of hog stomaches) [Fujii 2007]; cell surface [Morii 2008]; plasma membrane [Morii 2008, Abe 2012, Dubey 2018]; membrane (apical membrane) [Shin 2009]; microsome (relatively ion tight vesicles) [Shin 2009]
Source tissue in Sus scrofa: stomach [Lacapere 2000, Okamoto 1990, Skrabanja 1987, Lorentzon 1987, Faller 1983, Diller 2005, Zimmermann 2007, Shin 2009, Witzke 2010, Garton 2010, Abe 2010, Dach 2012, Abe 2012, Xian 2018, Jana 2017, Paresi 2016, Abe 2017, Dubey 2018]; stomach (gastric mucosa) [Xian 1997, Hebert 1992, Hango 1990, Callaghan 1992, De Pont 1981]; kidney (epithelial cells) [Blostein 1993]; gastric fundus (tubulovesicle membranes, H+,K+-ATPase is the most representative protein with 85%) [Ivanov 2004]; gastric mucosa [Diller 2005, Fujii 2007, Witzke 2010, Abe 2014, Paresi 2016]; stomach (mucosa) [Reenstra 2007, Zimmermann 2008]; parietal cell [Zimmermann 2007]; LLC-PK1 cell (LLC-PK1 cells stably expressing alpha- and beta subunits of the gatric H+,K+-ATPase) [Fujii 2007]; stomach (gastric membrane) [Morii 2008, Nishizawa 2008]; oxyntic cell [Shin 2009]; renal medulla [Shin 2009]
Post-translational modification in Sus scrofa: glycoprotein (the beta-subunit contains five asparagine-linked oligosaccharide chains) [Okamoto 1990]; glycoprotein (N-glycosylation of the beta subunit) [Shin 2009]
Variants in Sus scrofa: chimera of the NH2-terminal half of the rat gastric H,K-ATPase and the COOH-terminal half of the rat Na,K-ATPase behaves as a functional ion pump and indicates that the protein domains involved in cardiac glycoside binding are not confined to the amino-terminal half of the Na,K-ATPase [Blostein 1993]; E345D (site-directed mutagenesis, the mutant shows no charge transport pathway, the mutant shows unaltered cell surface expression compared to the wild-type enzyme) [Morii 2008]; E345L (site-directed mutagenesis, the mutant shows no charge transport pathway, the mutant shows unaltered cell surface expression compared to the wild-type enzyme) [Morii 2008]; E345Q (site-directed mutagenesis, the mutant shows an alternative charge transport pathway H3O+-Arg105-Gln161-Gln345, the mutant shows unaltered cell surface expression compared to the wild-type enzyme) [Morii 2008]; K164L (site-directed mutagenesis, the mutant shows an alternative charge transport pathway H3O+-Gln161-Glu345, the mutant shows unaltered cell surface expression compared to the wild-type enzyme) [Morii 2008]; Q161L (site-directed mutagenesis, the mutant shows no charge transport pathway, the mutant shows unaltered cell surface expression compared to the wild-type enzyme) [Morii 2008]; K791S (the mutation greatly reduces enzyme activity as well as increases the Ki for SCH28080) [Shin 2009]; mutations towards the exoplasmic surface of TM4, TM5, TM6, the loop between TM5 and TM6, and one site at the end of TM8 altered either the Ki or change the nature of inhibition from strictly competitive to mixed or even non-competitive without affecting ion affinity [Shin 2009]; the fluorescence probe FITC preferentially forms a covalent bond with the epsilon-amino group of the Lys-518 residue, which is embedded in the conserved Lys-518 in the ATP binding site of the N domain. This chemical modification of the Lys residue impairs H+,K+-ATPase activity (1.7% of activity compared with that of mock-treated enzyme) due to a loss of ATP-binding ability [Abe 2014]; D136A (the mutant shows wild type-like sensitivity against imidazo[1,2-a]pyridine inhibitors (SCH28080, SCH-Me-, SCH-CN-, BYK99 and BYK73)) [Abe 2017]; D136F (the mutant shows wild type-like sensitivity against imidazo[1,2-a]pyridine inhibitors (SCH28080, SCH-Me-, SCH-CN-, BYK99 and BYK73)) [Abe 2017]; D136I (the mutant shows wild type-like sensitivity against imidazo[1,2-a]pyridine inhibitors (SCH28080, SCH-Me-, SCH-CN-, BYK99 and BYK73)) [Abe 2017]
Variants in Sus scrofa: D136L (the mutant shows wild type-like sensitivity against imidazo[1,2-a]pyridine inhibitors (SCH28080, SCH-Me-, SCH-CN-, BYK99 and BYK73)) [Abe 2017]; D137A (the mutant shows strongly increased sensitivity against imidazo[1,2-a]pyridine inhibitors (SCH28080, BYK99 and BYK73)) [Abe 2017]; D137F (the mutant shows strongly increased sensitivity against imidazo[1,2-a]pyridine inhibitors (SCH28080, SCH-CN-, BYK99 and BYK73)) [Abe 2017]; D137I (the mutant shows strongly increased sensitivity against imidazo[1,2-a]pyridine inhibitors (SCH28080, SCH-Me-, SCH-CN-, and BYK99)) [Abe 2017]; D137L (the mutant shows strongly increased sensitivity against imidazo[1,2-a]pyridine inhibitors (SCH28080, SCH-Me-, SCH-CN-, BYK99 and BYK73)) [Abe 2017]; D138I (the mutant shows wild type-like sensitivity against imidazo[1,2-a]pyridine inhibitors (SCH28080, SCH-Me-, SCH-CN-, BYK99 and BYK73)) [Abe 2017]; L139A (the mutant shows wild type-like sensitivity against imidazo[1,2-a]pyridine inhibitors (SCH28080, SCH-Me-, SCH-CN-, BYK99 and BYK73)) [Abe 2017]; L139F (the mutant shows wild type-like sensitivity against imidazo[1,2-a]pyridine inhibitors (SCH28080, SCH-Me-, SCH-CN-, BYK99 and BYK73)) [Abe 2017]; L139I (the mutant shows wild type-like sensitivity against imidazo[1,2-a]pyridine inhibitors (SCH28080, SCH-Me-, SCH-CN-, BYK99 and BYK73)) [Abe 2017]; L141A (the mutant has low ATPase activity) [Abe 2017]; L141F (the mutant has low ATPase activity) [Abe 2017]; L141I (the mutant shows wild type-like sensitivity against imidazo[1,2-a]pyridine inhibitors (SCH28080, SCH-Me-, SCH-CN-, BYK99 and BYK73)) [Abe 2017]; N138A (the mutant shows wild type-like sensitivity against imidazo[1,2-a]pyridine inhibitors (SCH28080, SCH-Me-, SCH-CN-, BYK99 and BYK73)) [Abe 2017]; N138F (the mutant shows strongly increased sensitivity against imidazo[1,2-a]pyridine inhibitors (SCH28080, SCH-Me-, SCH-CN-, BYK99 and BYK73)) [Abe 2017]; N138L (the mutant shows strongly increased sensitivity against imidazo[1,2-a]pyridine inhibitors (BYK99 and BYK73)) [Abe 2017]; Y140A (the mutant shows wild type-like sensitivity against imidazo[1,2-a]pyridine inhibitors (SCH28080, SCH-Me-, SCH-CN-, BYK99 and BYK73)) [Abe 2017]; Y140F (the mutant shows wild type-like sensitivity against imidazo[1,2-a]pyridine inhibitors (SCH28080, SCH-Me-, SCH-CN-, BYK99 and BYK73)) [Abe 2017]; Y140I (the mutant shows wild type-like sensitivity against imidazo[1,2-a]pyridine inhibitors (SCH28080, SCH-Me-, SCH-CN-, BYK99 and BYK73)) [Abe 2017]
Variants in Sus scrofa: Y140L (the mutant shows wild type-like sensitivity against imidazo[1,2-a]pyridine inhibitors (SCH28080, SCH-Me-, SCH-CN-, BYK99 and BYK73)) [Abe 2017]; E343A (the mutant has no activity) [Dubey 2018]; E343L (the mutant has no activity) [Dubey 2018]; E343Q (the mutation demonstrates reduced activity) [Dubey 2018]; E343V (the mutant has no activity) [Dubey 2018]; E795Q (the mutant shows increased affinity for K+ compared to the wild type enzyme) [Dubey 2018]; E820D (the mutant remains active) [Dubey 2018]; E820Q (the mutant has K+-independent constitutive dephosphorylation activity and an increased preference for the E1 conformation) [Dubey 2018]

Enzyme: EC 7.2.2.19: H+/K+-exchanging ATPase.
Class: Translocases > Catalysing the translocation of inorganic cations > Linked to the hydrolysis of a nucleoside triphosphate
Synonyms: More, H+-K+-ATPase, H,K-ATPase, (H++K+)-ATPase, H+-K+-adenosinetriphosphatase, Proton pump, nongastric H+-K+-ATPase, ATP1al1, gastric H,K-ATPase, gastric (H+, K+)-ATPase, H(+),K(+)-ATPase, gastric H+/K+-ATPase, nongastric H,K-ATPase, gastric H+,K+-ATPase, H-K-ATPase, Atp12a, gastric H/K-ATPase, non-gastric H+/K+ATPase, H+,K+-ATPase, gastric H+K+-ATPase, non-gastric H,K-ATPase, HKalpha2, HKalpha1, nongastric H-K-ATPase, H+/K+-ATPase, electroneutral H+/K+-ATPase, H+,K+-adenosine triphosphatase, gastric HK-ATPase, gastric proton pump, H+-K+-ATPase alpha2, H+K+-ATPase, ouabain-sensitive H+/K+-ATPase, H+/K+ ATPase, H+, K+-ATPase, non-gastric H+/K+ ATPase, HKA, ATP4B, HKbeta, H+/K+ pump, H+,K+ ATPase, ATP4A
Protein in Sus scrofa: studied in [Lacapere 2000, Xian 1997, Hebert 1992, Callaghan 1992, Blostein 1993, De Pont 1981, Skrabanja 1987, Ivanov 2004, Diller 2005, Abe 2005, Reenstra 2007, Zimmermann 2008, Zimmermann 2007, Fujii 2007, Morii 2008, Nishizawa 2008, Shin 2009, Witzke 2010, Garton 2010, Dach 2012, Abe 2014, Abe 2012, Xian 2018, Dubey 2018]; hog [Hango 1990, Okamoto 1990, Lorentzon 1987, Soumarmon 1984, Faller 1983]; ATP4A (P19156) [Abe 2010, Paresi 2016]; ATP4A (P19156), ATP4B (P18434) (subunits alpha and beta) [Jana 2017, Abe 2017]

References:
[Lacapere 2000] Lacapere, J.J.; Robert, J.C.; Thomas-Soumarmon, A. Efficient solubilization and purification of the gastric H+,K+-ATPase for functional and structural studies (2000), Biochem. J., 345, 239-245.
[Xian 1997] Xian, Y.; Hebert, H. Three-dimensional structure of the porcine gastric H,K-ATPase from negatively stained crystals (1997), J. Struct. Biol., 118, 169-177.
[Hebert 1992] Hebert, H.; Xian, Y.; Hacksell, I.; Mardh, S. Two-dimensional crystals of membrane-bound gastric H,K-ATPase (1992), FEBS Lett., 299, 159-162.
[Hango 1990] Hango, T.; Nojima, S.; Setaka, M. Purification and characterization of (H+ + K+)-ATPase from hog gastric mucosa (1990), Jpn. J. Pharmacol., 52, 295-305.
[Okamoto 1990] Okamoto, C.T.; Karpilow, J.M.; Smolka, A.; Forte, J.G. Isolation and characterization of gastric microsomal glycoproteins. Evidence for a glycosylated beta-subunit of the H+/K+-ATPase (1990), Biochim. Biophys. Acta, 1037, 360-372.
[Callaghan 1992] Callaghan, J.M.; Toh, B.H.; Simpson, R.J.; Baldwin, G.S. Rapid purification of the gastric H+/K+-ATPase complex by tomato-lectin affinty chromatography (1992), Biochem. J., 283, 63-68.
[Blostein 1993] Blostein, R.; Zhang, R.; Gottardi, C.J.; Caplan, M.J. Functional properties of an H,K-ATPase/Na,K-ATPase chimera (1993), J. Biol. Chem., 268, 10654-10558.
[De Pont 1981] De Pont, J.J.H.H.M.; Bonting, S.L. Anion-sensitive ATPase and (K++H+)-ATPase (1981), New Compr. Biochem., 2, 209-234.
[Skrabanja 1987] Skrabanja, A.T.P.; van der Hijden, H.T.W.M.; de Pont, J.J.H.H.M. Transport ratios of reconstituted (H++K+)-ATPase (1987), Biochim. Biophys. Acta, 903, 434-440.
[Lorentzon 1987] Lorentzon, P.; Jackson, R.; Wallmark, B.; Sachs, G. Inhibition of (H++K+)-ATPase by omeprazole in isolated gastric vesicles requires proton transport (1987), Biochim. Biophys. Acta, 897, 41-51.
[Soumarmon 1984] Soumarmon, A.; Rangachari, P.K.; Lewin, M.J.M. Passive transport of Rb+ by hog gastric (H+,K+)-ATPase (1984), J. Biol. Chem., 259, 11861-11867.
[Faller 1983] Faller, L.D.; Rabon, E.; Sachs, G. Vanadate binding to the gastric H,K-ATPase and inhibition of the enzyme's catalytic and transport activities (1983), Biochemistry, 22, 4676-4685.
[Ivanov 2004] Ivanov, D.; Dubreuil, N.; Raussens, V.; Ruysschaert, J.M.; Goormaghtigh, E. Evaluation of the ordering of membranes in multilayer stacks built on an ATR-FTIR germanium crystal with atomic force microscopy: The case of the H+,K+-ATPase-containing gastric tubulovesicle membranes (2004), Biophys. J., 87, 1307-1315.
[Diller 2005] Diller, A.; Vagin, O.; Sachs, G.; Apell, H.J. Electrogenic partial reactions of the gastric H,K-ATPase (2005), Biophys. J., 88, 3348-3359.
[Abe 2005] Abe, K.; Kaya, S.; Taniguchi, K.; Hayashi, Y.; Imagawa, T.; Kikumoto, M.; Oiwa, K.; Sakaguchi, K. Evidence for a relationship between activity and the tetraprotomeric assembly of solubilized pig gastric H/K-ATPase (2005), J. Biochem., 138, 293-301.
[Reenstra 2007] Reenstra, W.W.; Crothers, J.; Forte, J.G. The conformation of H,K-ATPase determines the nucleoside triphosphate (NTP) selectivity for active proton transport (2007), Biochemistry, 46, 10145-10152.
[Zimmermann 2008] Zimmermann, P.J.; Brehm, C.; Buhr, W.; Palmer, A.M.; Volz, J.; Simon, W.A. Novel imidazo[1,2-a]pyrazine derivatives as potent reversible inhibitors of the gastric H+/K+-ATPase (2008), Bioorg. Med. Chem., 16, 536-541.
[Zimmermann 2007] Zimmermann, P.J.; Buhr, W.; Brehm, C.; Palmer, A.M.; Feth, M.P.; Senn-Bilfinger, J.; Simon, W.A. Novel indanyl-substituted imidazo[1,2-a]pyridines as potent reversible inhibitors of the gastric H+/K+-ATPase (2007), Bioorg. Med. Chem. Lett., 17, 5374-5378.
[Fujii 2007] Fujii, T.; Ohira, Y.; Itomi, Y.; Takahashi, Y.; Asano, S.; Morii, M.; Takeguchi, N.; Sakai, H. Inhibition of P-type ATPases by [(dihydroindenyl)oxy]acetic acid (DIOA), a K+ -Cl- cotransporter inhibitor (2007), Eur. J. Pharmacol., 560, 123-126.
[Morii 2008] Morii, M.; Yamauchi, M.; Ichikawa, T.; Fujii, T.; Takahashi, Y.; Asano, S.; Takeguchi, N.; Sakai, H. Involvement of the H3O+-Lys-164-Gln-161-Glu-345 charge transfer pathway in proton transport of gastric H+,K+-ATPase (2008), J. Biol. Chem., 283, 16876-16884.
[Nishizawa 2008] Nishizawa, T.; Abe, K.; Tani, K.; Fujiyoshi, Y. Structural analysis of 2D crystals of gastric H+,K+-ATPase in different states of the transport cycle (2008), J. Struct. Biol., 162, 219-228.
[Shin 2009] Shin, J.M.; Munson, K.; Vagin, O.; Sachs, G. The gastric HK-ATPase: structure, function, and inhibition (2009), Pflugers Arch., 457, 609-622.
[Witzke 2010] Witzke, A.; Lindner, K.; Munson, K.; Apell, H.J. Inhibition of the gastric H,K-ATPase by clotrimazole (2010), Biochemistry, 49, 4524-4532.
[Garton 2010] Garton, N.; Bailey, N.; Bamford, M.; Demont, E.; Farre-Gutierrez, I.; Hutley, G.; Bravi, G.; Pickering, P. Discovery of biaryl inhibitors of H+/K+ ATPase (2010), Bioorg. Med. Chem. Lett., 20, 1049-1054.
[Abe 2010] Abe, K.; Tani, K.; Fujiyoshi, Y. Structural and functional characterization of H+, K+-ATPase with bound fluorinated phosphate analogs (2010), J. Struct. Biol., 170, 60-68.
[Dach 2012] Dach, I.; Olesen, C.; Signor, L.; Nissen, P.; le Maire, M.; M?ller, J.V.; Ebel, C. Active detergent-solubilized H+,K+-ATPase is a monomer (2012), J. Biol. Chem., 287, 41963-41978.
[Abe 2014] Abe, K.; Tani, K.; Fujiyoshi, Y. Systematic comparison of molecular conformations of H+,K+-ATPase reveals an important contribution of the A-M2 linker for the luminal gating (2014), J. Biol. Chem., 289, 30590-30601.
[Abe 2012] Abe, K.; Tani, K.; Friedrich, T.; Fujiyoshi, Y. Cryo-EM structure of gastric H+,K+-ATPase with a single occupied cation-binding site (2012), Proc. Natl. Acad. Sci. USA, 109, 18401-18406.
[Xian 2018] Xian, Y.; Zhao, X.; Wang, C.; Kang, C.; Ding, L.; Zhu, W.; Hang, S. Phenylalanine and tryptophan stimulate gastrin and somatostatin secretion and H+-K+-ATPase activity in pigs through calcium-sensing receptor (2018), Gen. Comp. Endocrinol., 267, 1-8 .
[Jana 2017] Jana, K.; Bandyopadhyay, T.; Ganguly, B. Designed inhibitors with hetero linkers for gastric proton pump H+,K+-ATPase Steered molecular dynamics and metadynamics studies (2017), J. Mol. Graph. Model., 78, 129-138 .
[Paresi 2016] Paresi, C.J.; Liu, Q.; Li, Y.M. Benzimidazole covalent probes and the gastric H+/K+-ATPase as a model system for protein labeling in a copper-free setting (2016), Mol. Biosyst., 12, 1772-1780 .
[Abe 2017] Abe, K.; Shimokawa, J.; Naito, M.; Munson, K.; Vagin, O.; Sachs, G.; Suzuki, H.; Tani, K.; Fujiyoshi, Y. The cryo-EM structure of gastric H+,K+-ATPase with bound BYK99, a high-affinity member of K+-competitive, imidazo[1,2-a]pyridine inhibitors (2017), Sci. Rep., 7, 6632 .
[Dubey 2018] Dubey, V.; Han, M.; Kopec, W.; Solovyov, I.A.; Abe, K.; Khandelia, H. K+ binding and proton redistribution in the E2P state of the H+, K+-ATPase (2018), Sci. Rep., 8, 12732 .